LAMA2 (laminin, alpha 2)
Signalling relations curated in SPIKE. Organism: Homo sapiens.

Upstream: FOXM1 regulates (effect not stated) LAMA2 by transcription regulation [Kim 2005, PMID 15817462]
Interacts with: DAG1 [PMID 16709410]